Reaction: an aliphatic aldehyde or ketone (MNXM15797) + hydrogen cyanide (MNXM727657) = an aromatic (S)-hydroxynitrile (MNXM726403)
Not balanced or not checked.

The same reaction in each source database:
- MetaCyc: an aliphatic (S)-hydroxynitrile = hydrogen cyanide + an aliphatic aldehyde or ketone

Names: (S)-hydroxynitrile lyase
EC numbers: 4.1.2.47 ((S)-hydroxynitrile lyase)
Source identifiers: MetaCyc RXN-11731
MetaNetX MNXR117126
